arnebinol A + reduced [NADPH--hemoprotein reductase] + O2 = clavilactone A + oxidized [NADPH--hemoprotein reductase] + H2O + H(+)
Rhea reaction RHEA:82871

Left side:
- arnebinol A: CHEBI:232560; formula C16H16O4, charge 0; SMILES C/C1=C/CCC2=C[C@H](OC2=O)c2c(O)ccc(O)c2C1
- reduced [NADPH--hemoprotein reductase]: GENERIC:11964; reactive part FMNH2 (CHEBI:57618)
- O2 [dioxygen]: CHEBI:15379; formula O2, charge 0; SMILES O=O
Right side:
- clavilactone A: CHEBI:232538; formula C16H16O5, charge 0; SMILES C/C1=C/CC[C@@]23O[C@@H]2[C@H](OC3=O)c2c(O)ccc(O)c2C1
- oxidized [NADPH--hemoprotein reductase]: GENERIC:11965; reactive part FMN (CHEBI:58210)
- H2O [water]: CHEBI:15377; formula H2O, charge 0; SMILES O
- H(+) [hydron]: CHEBI:15378; formula H, charge 1; SMILES [H+]
Reaction SMILES (left to right): C/C1=C/CCC2=C[C@H](OC2=O)C2=C(O)C=CC(O)=C2C1.CC1=C(C)C=C2C(=C1)NC1=C(NC(=O)NC1=O)N2C[C@H](O)[C@H](O)[C@H](O)COP(=O)([O-])[O-].O=O>>C/C1=C/CC[C@@]23O[C@@H]2[C@H](OC3=O)C2=C(O)C=CC(O)=C2C1.CC1=C(C)C=C2C(=C1)/N=C1/C(=O)[N-]C(=O)N=C1N2C[C@H](O)[C@H](O)[C@H](O)COP(=O)([O-])[O-].[H]O[H].[H+]
Status: approved, chemically balanced.

Enzymes curated in Swiss-Prot (1 proteins, 1 organisms):
- Ampulloclitocybe clavipes (Club foot) (Clitocybe clavipes): claT, Cytochrome P450 monooxygenase claT (P9WEI5; physiological direction left-to-right; experimental; PMID:38602511)

Literature: PMID:38602511
